Reduced levels of BDNF leads to Impairment, Learning and memory
Key event relationship 1507, AOP-Wiki
Upstream event: Reduced levels of BDNF
Downstream event: Impairment, Learning and memory

Taxa (evidence): rat (moderate), mouse (moderate)
Life stages: During brain development (moderate)
Sex: Unspecific (moderate)

Part of:
- Inhibition of Na+/I- symporter (NIS) leads to learning and memory impairment (AOP 54)

Description:
BDNF and its high-affinity receptor TrkB are widely expressed in the mammalian brain (Lewin and Barde, 1996). They play a crucial role in the development, maintenance and functioning of the CNS (Huang and Reichardt, 2003; Shafiee et al., 2016). BDNF is known to be directly regulated by thyroid hormones and plays essential roles during the critical period of fetal brain development (Wang et al., 2006), including cell proliferation, migration, differentiation, synaptogenesis and neuronal network formation. In addition, neuronal activity regulates BDNF transcription, transport of BDNF mRNA and protein into dendrites and the activity-dependent secretion of BDNF, which, in turn, modulate synaptic plasticity, synaptogenesis and memory formation (Bekinschtein et al., 2008).
Developmental thyroid hormone insufficiency is associated with reduced cognitive functions and lowered BDNF levels, as shown in both humans and animal models (Chakraborty et al., 2012). For instance, in rats, maternal thyroidectomy significantly reduces BDNF expression in the brain of developing pups (Liu et al., 2010), leading to learning and memory deficits. Prenatal exposure to PTU also leads to reduced hippocampal BDNF in neonatal rats (Chakraborty et al., 2012). This evidence supports the link between decrease of BDNF and learning and memory impairment described in this indirect KER.

Biological plausibility:
The BDNF gene is a key signal transduction element required for synaptic plasticity and many forms of associative learning (Lu et al., 2005; Park et al., 2013). Moreover, reduced function of BDNF leads to neurodevelopmental and learning disorders (Bienvenu et al., 2006). BDNF plays an important role in axonal and dendritic differentiation during embryonic stages of neuronal development, as well as in the formation and maturation of dendritic spines during postnatal development (Chapleau et al., 2009). Recent studies have also implicated vesicular trafficking of BDNF via secretory vesicles, and both secretory and endosomal trafficking of vesicles containing synaptic proteins, such as neurotransmitter and neurotrophin receptors, in the regulation of axonal and dendritic differentiation, and in dendritic spine morphogenesis. Abnormalities in dendritic and synaptic structure are consistently observed in human neurodevelopmental disorders associated with mental retardation, as well as in mouse models of these disorders (Chapleau et al., 2009).
BDNF protein is synthesized as a precursor (pre-proBDNF), resulting after cleavage in a 32-kDa proBDNF protein. ProBDNF is either proteolytically cleaved intracellularly by enzymes like furin or pro-convertases and secreted as the 14 kDa mature BDNF (mBDNF), or secreted as proBDNF and then cleaved by extracellular proteases, such as metalloproteinases and plasmin, to mBDNF (see Lessmann et al., 2003). Both proBDNF and mBDNF are preferentially sorted and packaged into vesicles of the activity-regulated secretory pathway. ProBDNF is not an inactive precursor of BDNF; it is released in the immature and mature CNS in an activity dependent manner (for a comprehensive review on the role of BDNF in learning and memory, see Cunha et al. 2010). The intracellular localization of BDNF is predominantly somatodendritic, but it is also enriched in the dendrites. BDNF can activate several signalling pathways (e.g., ERK (Orban et al., 1999; Sweatt, 2004; Thomas and Huganir, 2004), PI3K–Akt (Lin et al., 2001), CREB (Barco et al., 2003)) that may regulate downstream cellular effects necessary for synaptic plasticity and memory formation. The role of BDNF in synaptogenesis and neuronal network functions, which represent the KEs before the AO (decrease of learning and memory), was already described in other three AOPs (i.e., 13, 48 and 12) already endorsed by OECD.
Importantly, reduced levels of BDNF have been reported as a consequence of decreased TH levels, playing a crucial role in neuroplasticity, one of the fundamental processes in learning and memory (Chakraborty et al., 2012; Gilbert and Lasley, 2013). In line with this, BDNF-mediated stimulation of both hippocampal neurogenesis and inhibition of hippocampal apoptosis can recover spatial memory deficits triggered by developmental hypothyroidism in rats (Shafiee et al., 2016; Shin et al., 2013).

Empirical evidence:
Some studies have shown associations between decrease of BDNF (e.g., as a consequence of exposure to several pollutants, such as BPA) and reduction of memory and learning:
- Wang et al., 2016: in this in vivo study, pregnant Sprague-Dawley female rats were orally treated with either vehicle or BPA (0.05, 0.5, 5 or 50 mg/kg BW/day) during days 9-20 of gestation. Male offspring were tested on PND 21 with the object recognition task. Data revealed a decrease in BDNF (~ 38% decrease at 50 mg/kg BW/day vs control) in the hippocampus. BPA-exposed male offspring underwent memory and cognitive impairments: they not only spent more time (~ 43% more, at 1.5 hr after training) in exploring the familiar object at the highest dose than the control, but also displayed a significant decrease in the object recognition index (at 50 mg/kg BW/day, ~ 54% lower short term memory measured 1.5 hr after training).
- Jang et al., 2012: In this in vivo study, pregnant female C57BL/6 mice (F0) were exposed to BPA (0.1-10 mg/kg) from gestation day 6 to 17, and female offspring (F2) from F1 generation mice were analysed. Exposure of F0 mice to BPA (10 mg/kg) decreased hippocampal neurogenesis (~ 30% decrease of hippocampal BrdU+ cells vs control) in F2 female mice. High-dose BPA (10 mg/kg) caused neurocognitive deficit (i.e., reduced memory retention) as shown by passive avoidance testing (~ 33% decrease vs control) in F2 mice. Furthermore, 10 mg/kg BPA decreased the hippocampal levels of BDNF (~ 35% lower vs control) in F2 mice. These results suggest that BPA exposure (causing inhibition of NIS function) in pregnant mothers could decrease hippocampal neurogenesis and cognitive function in future generations.
- Shafiee et al., 2016 This in vivo study investigated the effects of PTU (TPO inhibitor, 100 mg/L) in pregnant rats to evaluate the effects elicited by maternal hypothyroidism in the offspring. PTU was added to the drinking water from gestation day 6 to PND 21. Analysis of hippocampal BDNF levels, and learning and memory tests were performed on PNDs 45-52 on pups. These results indicated that hypothyroidism during the fetal period and the early postnatal period was associated with: (i) ~ 70% reduction of total serum T4, (ii) ~ 5-fold increase of total serum TSH levels (on PND 21; no significant differences could be found at the end of the behavioral testing, on PND 52), (iii) reduction of hippocampal BDNF protein levels (~ 8% decrease vs control), (iv) impairment of spatial learning and memory, in both male and female rat offspring.
- Gilbert and Sui, 2006, Gilbert, 2011, Gilbert et al., 2016: (in vivo studies) Long-term potentiation (LTP) is a model of activity-dependent synaptic plasticity critical for learning and memory. LTP is impaired in both sub-regions of hippocampus under conditions of TH deficiency, and these impairments persist in the adult offspring on recovery of euthyroid status. LTP induces activation of neurotrophins, particularly BDNF and related signaling molecules. Induction of these pathways underlies the persistence of experience-dependent plasticity. Offspring of hypothyroid animals are deficient in LTP and in the induction of neurotrophin gene changes in response to neuronal activation. Similar plasticity is operative during early brain development, influencing synapse formation and formation of neural networks.
- Gilbert et al., 2016: in this in vivo study, exposure to PTU during development produced dose-dependent reductions in mRNA expression of nerve growth factor (Ngf) in whole hippocampus of neonates. These changes in basal expression persisted to adulthood despite the return to euthyroid conditions in blood. Developmental PTU treatment dramatically reduced the activity-dependent expression of neurotrophins and related genes in neonate hippocampus (e.g., at PND14, rats treated with 3 ppm PTU, underwent reduction of Bdnft by ~25%, Bdnfiv by ~10%, Ngf by ~25%, and Pval by ~50%) and was accompanied by deficits in hippocampal-based learning (e.g., mean latency to find a hidden platform, at 2nd trial resulted ~60% higher in rats treated with 10 ppm PTU).
- Liu et al., 2010: This in vivo study assessed the effects of hypothyroidism in 60 female rats who were divided into three groups: (i) maternal subclinical hypothyroidism (total thyroidectomy with T4 infusion), (ii) maternal hypothyroidism (total thyroidectomy without T4 infusion), and (iii) control (sham operated). Data showed that rat pups born from subclinical hypothyroidism dams had lower BDNF mRNA expression (on PND 3) and protein level (on PND 3 and PND 7) in the hippocampus. Moreover, the Morris water maze tests revealed that pups from the subclinical hypothyroidism group showed long-term memory deficits, and a trend toward short-term memory deficits.
- Wang et al., 2012: This in vivo study showed that maternal subclinical hypothyroidism impairs spatial learning in the offspring, as well as the efficacy and optimal time of T4 treatment in pregnancy. Female adult Wistar rats were randomly divided into six groups: control, hypothyroid (H), subclinical hypothyroid (SCH) and SCH treated with T4, starting from GD10, GD13 and GD17, respectively, to restore normal TH levels. Results indicate that progenies of both SCH and H groups had lower levels of BDNF protein (~35% lower in both groups) and also of Egr1, Arc, and p-ERK compared to controls. T4 treatment ameliorated these protein expression changes in the progeny of rats with subclinical hypothyroidism. Moreover, the SCH and H groups demonstrated significantly longer mean latency in the water maze test (on the 2nd training day, latency was ~83% higher in H group, and ~50% higher in SCH), and a lower amplification percentage of the amplitude (~15% lower in H group, and 12% lower in SCH), and slope of the field excitatory postsynaptic potential (fEPSP) recording (~20% lower in H group, and 17% lower in SCH), compared to control group. T4 treatment at GD10 and GD13 significantly shortened mean latency and increased the amplification percentage of the amplitude and slope of the fEPSPs of the progeny of rats with subclinical hypothyroidism. However, T4 treatment at GD17 showed only minimal effects on spatial learning in the offspring. Altogether these data indicate direct correlation between decrease of BDNF and learning and memory deficits.
- Bekinschtein et al. 2008: in this in vivo study, the protein synthesis inhibitor anisomycin (Ani; 80 μg/0.8 μl per side) was injected in the dorsal hippocampus of Male Wistar rats (2.5 months) 12 h after inhibitory avoidance (IA) training (i.e., using a strong foot shock, which generates a persistent LTM), which causes a selective deficit in memory retention 7 days, but not 2 days, after training. Human recombinant BDNF (hrBDNF, 0.25 μg/0.8 μl per side) or vehicle (Veh) was delivered 15 min after Ani infusion into the hippocampus. hrBDNF completely rescued long-term memories (LTM) at 7 days after training caused by Ani given at 12 h after training. Additionally, infusion of BDNF antisense oligonucleotides (i.e., BDNF ASO, which blocks the expression of BDNF 12 h after training) into the dorsal hippocampus 10 h after training, was found to impair persistence (a characteristic feature of LTM), but not formation of IA LTM (as compared with BDNF missense oligonucleotide). This indicates that BDNF during the late posttraining critical time period is not only required but sufficient for persistence of LTM storage. This study also supports essentiality of this KE (i.e., decreased BDNF).
- Alonso et al. 2002: in this in vivo study the role of BDNF in both short and long term memories (STM and LTM) formation of a hippocampal-dependent one-trial fear-motivated learning task was examined in male Wistar rats (2–3 months). IA training was found associated with a rapid and transient increase in BDNF mRNA expression (by 90%, 1 hr after IA training) in the hippocampus. Bilateral infusions of function-blocking anti-BDNF antibody (0.5 µg/side) into the CA1 region of the dorsal hippocampus decreased ERK2 activation, and blocked STM formation. On the contrary, intrahippocampal administration of rhBDNF (0.25 µg/side) increased ERK1/2 activation and facilitated STM. These results strongly indicate that endogenous BDNF is required for both STM and LTM formation of an IA learning. This study also supports essentiality of this KE (i.e., decreased BDNF).
- Blanco et al. 2013: in this in vivo study rat dams were exposed to 0, 1 and 2 mg/kg/day of BDE-99 from GD 6 to PND 21. Data showed that transmission of maternal accumulated BDE-99 through placenta and breast milk caused a decrease of serum levels of T3 (by 13 ± 9% in the 2 mg/kg/day group), T4 (by 25 ± 13% in the 2 mg/kg/day group) and a decrease of free-T4 (by up to 17 ± 9% in the 2 mg/kg/day group), causing downregulation of BDNF gene expression in the hippocampus of pups (by 32 ± 14% in the 2 mg/kg/day group). Moreover, BDE-99 produced a delay in the spatial learning task in the water maze test (i.e., longer latency in reaching the platform at the highest BDE-99 dose vs control group), and a dose-response anxiolytic effect as revealed by the open-field test.

Uncertainties and inconsistencies:
There are no inconsistencies in this KER; however, alterations of BDNF signalling is reliably not the only mechanism leading to impaired learning and memory. Additional studies are required to better correlate BDNF levels, TH brain levels with learning and memory tests performed simultaneously.

Quantitative understanding:
Despite some studies reporting strong associations between decrease of BDNF and learning and memory deficits (e.g., Liu et al., 2010; Wang et al., 2012; Shafiee et al., 2016), it is still not defined how much decrease in BDNF release is needed to observe learning and memory impairment. This highlights the need to produce empirical data based models for this KER.

Taxonomic applicability:
Empirical evidence comes from in vivo studies with rodents.

References:
Alonso M, Vianna MR, Depino AM, Mello e Souza T, Pereira P, Szapiro G, Viola H, Pitossi F, Izquierdo I, Medina JH (2002). BDNF-triggered events in the rat hippocampus are required for both short- and long-term memory formation. Hippocampus. 12(4):551-60.
Barco A, Pittenger C, Kandel ER (2003). CREB, memory enhancement and the treatment of memory disorders: promises, pitfalls and prospects. Expert Opin Ther Targets. Feb; 7(1):101-14.
Bekinschtein P, Cammarota M, Katche C, Slipczuk L, Rossato JI, Goldin A, Izquierdo I, Medina JH (2008). BDNF is essential to promote persistence of long-term memory storage. Proc Natl Acad Sci U S A. Feb 19;105(7):2711-6.
Bienvenu T, Chelly J. (2006). Molecular genetics of Rett syndrome: When DNA methylation goes unrecognized. Nat. Rev. Genet; 7:415–426.
Blanco J, Mulero M, Heredia L, Pujol A, Domingo JL, Sánchez DJ (2013). Perinatal exposure to BDE-99 causes learning disorders and decreases serum thyroid hormone levels and BDNF gene expression in hippocampus in rat offspring. Toxicology. Jun 7;308:122-8.
Chakraborty G, Magagna-Poveda A, Parratt C, Umans JG, MacLusky NJ, Scharfman HE. (2012). Reduced hippocampal brain-derived neurotrophic factor (BDNF) in neonatal rats after prenatal exposure to propylthiouracil (PTU). Endocrinology 153:1311–1316.
Chapleau CA, Larimore JL, Theibert A, Pozzo-Miller L. (2009). Modulation of dendritic spine development and plasticity by BDNF and vesicular trafficking: fundamental roles in neurodevelopmental disorders associated with mental retardation and autism. J Neurodev Disord;1:185–196.
Cunha C, Brambilla R, Thomas KL (2010). A simple role for BDNF in learning and memory? Front Mol Neurosci. Feb 9;3:1.
Gilbert ME. (2011). Impact of low-level thyroid hormone disruption induced by propylthiouracil on brain development and function. Toxicol Sci 124:432-445.
Gilbert ME, Lasley SM (2013). Developmental thyroid hormone insufficiency and brain development: a role for brain-derived neurotrophic factor (BDNF)? Neuroscience, 239, pp. 253-270.
Gilbert ME, Sanchez-Huerta K, Wood C. (2016). Mild Thyroid Hormone Insufficiency During Development Compromises Activity-Dependent Neuroplasticity in the Hippocampus of Adult Male Rats. Endocrinology 157:774-787.
Gilbert ME, Sui L. (2006). Dose-dependent reductions in spatial learning and synaptic function in the dentate gyrus of adult rats following developmental thyroid hormone insufficiency. Brain Res 1069:10-22.
Huang EJ, Reichardt LF. (2003). Trk receptors: roles in neuronal signal transduction. Annu Rev Biochem, 72, pp. 609–642.
Jang YJ, Park HR, Kim TH, Yang WJ, Lee JJ, Choi SY, Oh SB, Lee E, Park JH, Kim HP, Kim HS, Lee J. (2012). High dose bisphenol A impairs hippocampal neurogenesis in female mice across generations. Toxicology. Jun 14;296(1-3):73-82.
Lessmann V, Gottmann K, Malcangio M (2003). Neurotrophin secretion: current facts and future prospects. Prog Neurobiol. Apr; 69(5):341-74.
Lewin GR, Barde YA. (1996) Physiology of the neurotrophins. Annu Rev Neurosci, 19, pp. 289–317.
Lin CH, Yeh SH, Lin CH, Lu KT, Leu TH, Chang WC, Gean PW (2001). A role for the PI-3 kinase signaling pathway in fear conditioning and synaptic plasticity in the amygdala. Neuron. Sep 13; 31(5):841-51.
Liu D, Teng W, Shan Z, Yu X, Gao Y, Wang S, Fan C, Wang H, Zhang H. (2010). The effect of maternal subclinical hypothyroidism during pregnancy on brain development in rat offspring. Thyroid 20:909–915.
Lu B, Pang TP, Woo NH (2005). The Yin and Yang of neurotrophin action. Nat. Rev. Neurosci. 2005;6:603–614.
Orban PC, Chapman PF, Brambilla R (1999). Is the Ras-MAPK signalling pathway necessary for long-term memory formation? Trends Neurosci. Jan; 22(1):38-44.
Park H, Poo MM. Neurotrophin regulation of neural circuit development and function. (2013). Nat. Rev. Neurosci;14:7–23.
Shafiee SM, Vafaei AA, Rashidy-Pour A. (2016). Effects of maternal hypothyroidism during pregnancy on learning, memory and hippocampal BDNF in rat pups: Beneficial effects of exercise. Neuroscience. Aug 4;329:151-61.
Shin MS, Ko IG, Kim SE, Kim BK, Kim TS, Lee SH, Hwang DS, Kim CJ, Park JK, Lim BV (2013). Treadmill exercise ameliorates symptoms of methimazole-induced hypothyroidism through enhancing neurogenesis and suppressing apoptosis in the hippocampus of rat pups. Int J Dev Neurosci. May;31(3):214-23.
Sweatt JD (2004). Mitogen-activated protein kinases in synaptic plasticity and memory. Curr Opin Neurobiol. Jun; 14(3):311-7.
Thomas GM, Huganir RL (2004). MAPK cascade signalling and synaptic plasticity. Nat Rev Neurosci. Mar; 5(3):173-83.
Wang Y, Su B, Xia Z. (2006). Brain-derived neurotrophic factor activates ERK5 in cortical neurons via a Rap1-MEKK2 signaling cascade. J Biol Chem, 281, pp. 35965–35974.
Wang S, Teng W, Gao Y, Fan C, Zhang H, Shan Z. (2012). Early levothyroxine treatment on maternal subclinical hypothyroidism improves spatial learning of offspring in rats. J Neuroendocrinol 24:841–848.
Wang C, Li Z, Han H, Luo G, Zhou B, Wang S, Wang J. (2016). Impairment of object recognition memory by maternal bisphenol A exposure is associated with inhibition of Akt and ERK/CREB/BDNF pathway in the male offspring hippocampus. Toxicology. Feb 3;341-343:56-64.